Type: synthetic organic

Targets:
1. AKT serine/threonine kinase 1 [AKT1] (inhibitor, inhibition; pIC50 8.9; human; PMID 31298542)
2. AKT serine/threonine kinase 2 [AKT2] (inhibitor, inhibition; pIC50 8.9; human; PMID 31298542)
3. AKT serine/threonine kinase 3 [AKT3] (inhibitor, inhibition; pIC50 8.8; human; PMID 31298542)
4. protein kinase A [PRKAR1A|PRKAR1B|PRKAR2A|PRKAR2B|PRKACA|PRKACB|PRKACG] (inhibitor, inhibition; pIC50 9.5; human; PMID 31298542)
5. Rho associated coiled-coil containing protein kinase 1 [ROCK1] (inhibitor, inhibition; pIC50 7.2; human; PMID 31298542)
6. ribosomal protein S6 kinase A1 [RPS6KA1] (inhibitor, inhibition; pIC50 6.9; human; PMID 31298542)
7. ribosomal protein S6 kinase B1 [RPS6KB1] (inhibitor, inhibition; pIC50 8.1; human; PMID 31298542)

Ligand: compound E22 [PMID: 31298542]